Pathway figure: CD54+ rabbit adipose-derived stem cells overexpressing HIF-1A facilitate vascularized fat flap regeneration
Paper: CD54+ rabbit adipose-derived stem cells overexpressing HIF-1α facilitate vascularized fat flap regeneration. De-Quan Li, et al. Oncotarget. 2017 Jul 18;8(29):46875-46890. PMC5564529, F13
Possible Homo sapiens genes, matched automatically to the figure's text: ICAM1, HIF1A, ADD1, EDN1, VEGFB, VEGFC, VEGFD, HSPA1A, VEGFA, PGF, IGF2

Caption: CD54+rASCs exhibit stronger adipogenic differentiation potential in vitro and in vivo. HIF-1α transfection augmented this effect, and upregulated cell proliferation and paracrine function. rASCs adipogenic differentiation could thus be prompted by HIF-1α in a C/EBPα-dependent, rather than PPARγ-dependent pathway.
